Pathway figure: Working model for SaeRS-dependent regulatory changes upon HQNO challenge
Paper: Pseudomonas aeruginosa-secreted respiratory toxin HQNO triggers fatty acid accumulation in respiring Staphylococcus aureus, decreasing SaeRS-dependent transcriptional regulation. Franklin Roman-Rodriguez, et al. J Bacteriol. 2025 Nov;207(11). PMC12632255, F6

Caption: Working model for SaeRS-dependent regulatory changes upon HQNO challenge. Inhibition of respiration by HQNO decreases carbon flux into the TCA cycle. This increases the cellular concentration of acetyl-CoA, which is diverted into the fatty acid biosynthesis pathway. Fatty acids are liberated from the acyl-carrier protein by a currently unknown mechanism. The liberated fatty acids, either directly or indirectly, stimulate the SaePQS membrane complex, increasing phosphatase activity or decreasing kinase activity, resulting in decreased titers of phosphorylated cytosolic SaeR, lowering the affinity of SaeR for DNA and decreasing transcription of target genes
